A KEGG ortholog group

## Pathways
  Bacterial secretion system (map03070)

## Modules
  EHEC/EPEC pathogenicity signature, T3SS and effectors (M00542)
  Xanthomonas spp. pathogenicity signature, T3SS and effectors (M00660)

## Functional classification
  KEGG Orthology (KO) > Brite Hierarchies > Protein families: signaling and cellular processes > Secretion system
  Secretion system > Type III secretion system > Type III secretion core apparatus

This ortholog is type III secretion protein T.
KEGG ortholog K03228
Symbol: yscT, sctT, hrcT, ssaT

## Genes in model organisms
  Pseudomonas aeruginosa PAO1: pscT

## Cross-references
  COG: COG1684
  TC: 3.A.6.1 3.A.6.3

## References
  Bergman T et al. The lcrB (yscN/U) gene cluster of Yersinia pseudotuberculosis is involved in Yop secretion and shows high homology to the spa gene clusters of Shigella flexneri and Salmonella typhimurium. J Bacteriol 176:2619-26 (1994) PMID:8169210
